Curated chemical-gene interactions, Comparative Toxicogenomics Database
Organism: Rattus norvegicus

Interactions in context:
- the compound inhibits the reaction [INS1 protein inhibits the reaction [Epinephrine results in increased transport of Fatty Acids, Nonesterified]] (PMID 15172182)

Compound: cilostamide (MeSH C021294)
